Biosynthetic pathway for the transformation of 1 to pseurotins 8 and 9 involving methylation and multiple oxidation steps
Elucidation of Pseurotin Biosynthetic Pathway Points to Trans-Acting C-Methyltransferase and Source of Chemical Diversity Generation. Yuta Tsunematsu, et al. Angew Chem Int Ed Engl. ;53(32):8475-8479. PMC4605568, S1

Biosynthetic pathway for the transformation of 1 to pseurotins 8 and 9 involving methylation and multiple oxidation steps. Pathway enclosed within the broken-line box with thick arrows represents the proposed main pathway toward formation of 8 and 9.
